MNXR157337: Fatty Acid Beta Xoidation (C14:1->C12:1), Peroxisomal

Reaction: NADH (MNXM10) + (3Z)-dodecenoyl-CoA (MNXM1103969) + acetyl-CoA (MNXM1104266) + H(+) (MNXM1) + H2O2 (MNXM732620) = CoA (MNXM727276) + O2 (MNXM735438) + 5-Tetradecenoyl Coenzyme A (MNXM744904) + NAD(+) (MNXM8) + H2O (WATER)
Mass and charge balanced.
Compounds:
- NADH (MNXM10; chebi:57945), C21H27N7O14P2, charge -2, SMILES NC(=O)C1=CN([C@@H]2O[C@H](COP(=O)([O-])OP(=O)([O-])OC[C@H]3O[C@@H](N4C=NC5=C4N=CN=C5N)[C@H](O)[C@@H]3O)[C@@H](O)[C@H]2O)C=CC1
- (3Z)-dodecenoyl-CoA (MNXM1103969; chebi:58543), C33H52N7O17P3S, charge -4, SMILES CCCCCCCC/C=C\CC(=O)SCCNC(=O)CCNC(=O)[C@H](O)C(C)(C)COP(=O)([O-])OP(=O)([O-])OC[C@H]1O[C@@H](N2C=NC3=C2N=CN=C3N)[C@H](O)[C@@H]1OP(=O)([O-])[O-]
- acetyl-CoA (MNXM1104266; chebi:57288), C23H34N7O17P3S, charge -4, SMILES CC(=O)SCCNC(=O)CCNC(=O)[C@H](O)C(C)(C)COP(=O)([O-])OP(=O)([O-])OC[C@H]1O[C@@H](N2C=NC3=C2N=CN=C3N)[C@H](O)[C@@H]1OP(=O)([O-])[O-]
- H(+) (MNXM1; mnx:PROTON), H, charge 1, SMILES [H+]
- H2O2 (MNXM732620; chebi:16240), H2O2, charge 0, SMILES [H]OO[H]
- CoA (MNXM727276; chebi:57287), C21H32N7O16P3S, charge -4, SMILES CC(C)(COP(=O)([O-])OP(=O)([O-])OC[C@H]1O[C@@H](N2C=NC3=C2N=CN=C3N)[C@H](O)[C@@H]1OP(=O)([O-])[O-])[C@@H](O)C(=O)NCCC(=O)NCCS
- O2 (MNXM735438; chebi:15379), O2, charge 0, SMILES O=O
- 5-Tetradecenoyl Coenzyme A (MNXM744904; biggM:tetde5coa), C35H56N7O17P3S, charge -4, SMILES CCCCCCCCC=CCCCC(=O)SCCNC(=O)CCNC(=O)[C@H](O)C(C)(C)COP(=O)([O-])OP(=O)([O-])OC[C@H]1O[C@@H](N2C=NC3=C(N)N=CN=C32)[C@H](O)[C@@H]1OP(=O)([O-])[O-]
- NAD(+) (MNXM8; chebi:57540), C21H26N7O14P2, charge -1, SMILES NC(=O)C1=CC=C[N+]([C@@H]2O[C@H](COP(=O)([O-])OP(=O)([O-])OC[C@H]3O[C@@H](N4C=NC5=C4N=CN=C5N)[C@H](O)[C@@H]3O)[C@@H](O)[C@H]2O)=C1
- H2O (WATER; mnx:WATER), H2O, charge 0, SMILES [H]O[H]

The same reaction in each source database:
- BiGG FAOXC141C121x (Fatty Acid Beta Xoidation (C14:1->C12:1), Peroxisomal): Acetyl-CoA + Hydrogen peroxide + H+ + Nicotinamide adenine dinucleotide - reduced + 3-dodecenoyl CoA = Coenzyme A + H2O H2O + Nicotinamide adenine dinucleotide + O2 O2 + 5-Tetradecenoyl Coenzyme A
- VMH FAOXC141C121x: Nicotinamide adenine dinucleotide + Coenzyme A + O2 + Water + 5-tetradecenoylcoa => h + Nicotinamide adenine dinucleotide - reduced + Acetyl-CoA + Hydrogen peroxide + cis-dodec-3-enoyl-CoA(4-)
